ly97.2 (ZFIN:ZDB-GENE-170621-2)
GO-CAM causal activity model. Organism: Danio rerio.

Annotated activities:
- ly97.2 has lipopolysaccharide binding [PMID 27980020]
- ly97.2 acts causally upstream of or within defense response to Gram-negative bacterium [PMID 27980020]
- ly97.2 acts causally upstream of or within response to lipopolysaccharide [PMID 27071517]